MNXR173919: flavanone,2-oxoglutarate:oxygen oxidoreductase (3-hydroxylating)

Reaction: 2-oxoglutarate + a flavanone + O2 = CO2 + succinate + Dihydroflavonols
Not balanced or not checked.
EC numbers: 1.14.11.9 (flavanone 3-dioxygenase)

The same reaction in each source database:
- ModelSEED rxn17065 (flavanone,2-oxoglutarate:oxygen oxidoreductase (3-hydroxylating); (2S)-flavanone 3-hydroxylase; 1.14.11.9-RXN.c; flavanone 3-dioxygenase; flavanone 3-hydroxylase; flavanone 3beta-hydroxylase; flavanone synthase I; naringenin 3-hydroxylase; naringenin,2-oxoglutarate:oxygen oxidoreductase (3-hydroxylating)): O2 + 2-Oxoglutarate + FLAVANONES = CO2 + Succinate + Dihydroflavonols
